Causal activity model. Organism: Penicillium expansum.

1. 6-methylsalicylic acid synthase activity, enabled by patK [PMID 30680886]
   acetyl-CoA(4-) (located in cytosol) + malonyl-CoA(5-) (located in cytosol) => 6-methylsalicylate (located in cytosol) [PMID 30680886]
   occurs in: cytosol [PMID 30680886]
   part of: patulin biosynthetic process [PMID 30680886]

2. 6-methylsalicylate decarboxylase activity, enabled by patG [PMID 30680886]
   6-methylsalicylate (located in cytosol) => m-cresol [PMID 30680886]
   occurs in: cytosol [PMID 30680886]
   part of: patulin biosynthetic process [PMID 30680886]

3. monooxygenase activity, enabled by patH [PMID 30680886]
   m-cresol => 3-hydroxybenzyl alcohol (located in endoplasmic reticulum) [PMID 30680886]
   occurs in: endoplasmic reticulum [PMID 30680886]
   part of: patulin biosynthetic process [PMID 30680886]

4. monooxygenase activity, enabled by patI [PMID 30680886]
   3-hydroxybenzyl alcohol (located in endoplasmic reticulum) => gentisyl alcohol [PMID 30680886]
   occurs in: endoplasmic reticulum [PMID 30680886]
   part of: patulin biosynthetic process [PMID 30680886]

5. oxidoreductase activity, enabled by patJ [PMID 30680886]
   input: gentisyl alcohol [PMID 30680886]
   occurs in: fungal-type vacuole lumen [PMID 30680886]
   part of: patulin biosynthetic process [PMID 30680886]
   provides input for step 6 (patO oxidoreductase activity) [PMID 30680886]

6. oxidoreductase activity, enabled by patO [PMID 30680886]
   occurs in: fungal-type vacuole lumen [PMID 30680886]
   output: (+)-isoepoxydon [PMID 30680886]
   part of: patulin biosynthetic process [PMID 30680886]

7. oxidoreductase activity, enabled by patN [PMID 30680886]
   (+)-isoepoxydon => phyllostine [PMID 30680886]
   occurs in: cytosol [PMID 30680886]
   part of: patulin biosynthetic process [PMID 30680886]

8. oxidoreductase activity, enabled by patF [PMID 30680886]
   phyllostine => isopatulin [PMID 30680886]
   occurs in: cytosol [PMID 30680886]
   part of: patulin biosynthetic process [PMID 30680886]

9. alcohol dehydrogenase (NADP+) activity, enabled by patD [PMID 30680886]
   isopatulin => (E)-ascladiol [PMID 30680886]
   occurs in: cytosol [PMID 30680886]
   part of: patulin biosynthetic process [PMID 30680886]

10. oxidoreductase activity, enabled by patE [PMID 30680886]
   (E)-ascladiol => patulin (located in extracellular region) [PMID 30680886]
   occurs in: extracellular region [PMID 30680886]
   part of: patulin biosynthetic process [PMID 30680886]

Gene products: patD, patE, patF, patG, patH, patI, patJ, patK, patN, patO

Model: Patulin biosynthesis by Penicillium expansum